Reaction: Dolichyl phosphate D-mannose + G00149 <=> Dolichyl phosphate + G00140
KEGG reaction R07129

Equation:
Dolichyl phosphate D-mannose + G00149 <=> Dolichyl phosphate + G00140

Pathways:
  Glycosylphosphatidylinositol (GPI)-anchor biosynthesis (map00563)
  Metabolic pathways (map01100)

Enzymes:
  (EC 2.4.1.-)

Orthologs:
  GPI mannosyltransferase 4 (PIGZ, SMP3, K08098): human PIGZ; budding yeast SMP3
